Campest-4-en-3-one
KEGG compound C15785
Also called: (24R)-Ergost-4-en-3-one

[Properties]
* Formula: C28H46O
* Exact mass: 398.3549
* Mol weight: 398.6642

[Reactions]
* Campest-4-en-3beta-ol + NAD+ <=> Campest-4-en-3-one + NADH + H+ (R07428)
* Campest-4-en-3-one + NADPH + H+ <=> 5alpha-Campestan-3-one + NADP+ (R07429, EC 1.3.1.22)
* Campest-4-en-3-one + Oxygen + [Reduced NADPH---hemoprotein reductase] <=> (22S)-22-Hydroxycampest-4-en-3-one + [Oxidized NADPH---hemoprotein reductase] + H2O (R07452, EC 1.14.14.178, 1.14.13.-)

[Pathways]
* Brassinosteroid biosynthesis (map00905)
* Metabolic pathways (map01100)
* Biosynthesis of secondary metabolites (map01110)

[Classification]
* Lipids > ST  Sterol lipids > ST01 Sterols > ST0103 Ergosterols and C24-methyl derivatives

[Cross-references]
* PubChem: 47205110
* ChEBI: 18534
* LIPIDMAPS: LMST01030122
* NIKKAJI: J1.322.687C
